Reaction: GDP-alpha-D-mannose:2-O-alpha-D-mannosyl-1-phosphatidyl-1D-myo-inositol 6-alpha-D-mannosyltransferase (configuration-retaining)
KEGG reaction R11703

Equation
GDP-mannose + 2-O-(alpha-D-Mannosyl)-1-phosphatidyl-1D-myo-inositol <=> GDP + 2,6-Di-O-alpha-D-mannosyl-1-phosphatidyl-1D-myo-inositol

Compounds
- GDP (C00035, C10H15N5O11P2)
- GDP-mannose (C00096, C16H25N5O16P2)
- 2-O-(alpha-D-Mannosyl)-1-phosphatidyl-1D-myo-inositol (C21606, C17H27O18PR2)
- 2,6-Di-O-alpha-D-mannosyl-1-phosphatidyl-1D-myo-inositol (C21607, C23H37O23PR2)

Enzymes
- phosphatidyl-myo-inositol dimannoside synthase (EC 2.4.1.346)

Orthologs
- phosphatidyl-myo-inositol dimannoside synthase (pimB, K13668)

Comment
- Same as: R12040
